2',3'-cyclic-nucleotide 2'-phosphodiesterase
Rhea reaction RHEA:19621

Enzyme classification: EC 3.1.4.16, 2',3'-cyclic-nucleotide 2'-phosphodiesterase
Equation: a nucleoside 2',3'-cyclic phosphate + H2O = a nucleoside 3'-phosphate + H(+)
Left side:
- a nucleoside 2',3'-cyclic phosphate [2',3'-cyclic nucleotide(1−)]: CHEBI:66954; formula C5H7O6PR, charge -1; SMILES *[C@@H]1O[C@H](CO)[C@H]2OP(=O)([O-])O[C@H]21
- H2O [water]: CHEBI:15377; formula H2O, charge 0; SMILES O
Right side:
- a nucleoside 3'-phosphate [nucleoside 3'-phosphate(2−)]: CHEBI:66949; formula C5H8O7PR, charge -2; SMILES *[C@@H]1O[C@H](CO)[C@@H](OP(=O)([O-])[O-])[C@H]1O
- H(+) [hydron]: CHEBI:15378; formula H, charge 1; SMILES [H+]
Reaction SMILES (left to right): *[C@@H]1O[C@H](CO)[C@H]2OP(=O)([O-])O[C@H]21.[H]O[H]>>*[C@@H]1O[C@H](CO)[C@@H](OP(=O)([O-])[O-])[C@H]1O.[H+]
Status: approved, chemically balanced.
Gene Ontology function: GO:0008663 2',3'-cyclic-nucleotide 2'-phosphodiesterase activity
Cross-references: EcoCyc CYCPHOSDIESTER-RXN; MetaCyc CYCPHOSDIESTER-RXN; KEGG R03423
General form of 4 reaction(s):
- 2',3'-cyclophospho-GMP + H2O = 3'-GMP + H(+) (RHEA:27858)
- 2',3'-cyclophospho-UMP + H2O = 3'-UMP + H(+) (RHEA:27878)
- 2',3'-cyclophospho-CMP + H2O = 3'-CMP + H(+) (RHEA:27882)
- 2',3'-cyclophospho-AMP + H2O = 3'-AMP + H(+) (RHEA:27886)

Enzymes curated in Swiss-Prot (9 proteins, 8 organisms):
- Bacillus subtilis (strain 168): ymdB, 2',3'-cyclic-nucleotide 2'-phosphodiesterase (O31775; experimental; PMID:24163345); yfkN, Trifunctional nucleotide phosphoesterase protein YfkN (O34313; experimental; PMID:14688230)
- Deinococcus radiodurans (strain ATCC 13939 / DSM 20539 / JCM 16871 / CCUG 27074 / LMG 4051 / NBRC 15346 / NCIMB 9279 / VKM B-1422 / R1): DR_1281, Phosphatase/phosphodiesterase DR_1281 (Q9RUV0; experimental; PMID:17847097)
- Escherichia coli (strain K12): cpdB, 2',3'-cyclic-nucleotide 2'-phosphodiesterase/3'-nucleotidase (P08331; experimental; PMID:3005231)
- Mycobacterium tuberculosis (strain ATCC 25618 / H37Rv): Rv0805, cAMP/cGMP dual specificity phosphodiesterase Rv0805 (P9WP65; experimental; PMID:18757371, PMID:19801656, PMID:24970891)
- Haemophilus influenzae (strain ATCC 51907 / DSM 11121 / KW20 / Rd): cpdB, 2',3'-cyclic-nucleotide 2'-phosphodiesterase/3'-nucleotidase (P44764)
- Mycobacterium tuberculosis (strain CDC 1551 / Oshkosh): icc, cAMP/cGMP dual specificity phosphodiesterase MT0825 (P9WP64; by similarity)
- Salmonella typhimurium (strain LT2 / SGSC1412 / ATCC 700720): cpdB, 2',3'-cyclic-nucleotide 2'-phosphodiesterase/3'-nucleotidase (P26265)
- Yersinia enterocolitica: cpdB, 2',3'-cyclic-nucleotide 2'-phosphodiesterase/3'-nucleotidase (P53052)

Literature: PMID:14245397, PMID:14245396, PMID:4295113
